Pathway figure: Synthetic pathway for preparation of TMC using indirect trimethylation approach according to (1) Muzzarelli and Tanfani [], ACN = acetonitrile and (2) Verheul et al
Paper: Chitosan and Its Derivatives for Application in Mucoadhesive Drug Delivery Systems. Twana Mohammed M. Ways, et al. Polymers (Basel). 2018 Mar;10(3):267. PMC6414903, F4

Caption: Synthetic pathway for preparation of TMC using indirect trimethylation approach according to (1) Muzzarelli and Tanfani [], ACN = acetonitrile and (2) Verheul et al. [] avoiding O-methylation, NMP = N-methyl-2-pyrrolidinone.
